Candidate Homo sapiens genes, from OCR of the figure and alias matching: PRKCG, FOXM1, PRKCE, CTNNB1, PRKCI, PRKCZ, CAMK2B, PRKCD, GSK3B, PRKD3, PRKCH, PRKCB, PRKCQ, PRKCA, NMUR1

Caption: Ethanol signaling pathway that initiates neural crest apoptosis. Shown is a summary of published studies (; , ) and results herein. Ethanol interacts with a G-protein-coupled receptor (GPCR) of unknown identity to activate Gαi2/3 and Gβγ. Within seconds, the latter stimulates Phospholipase Cβ-mediated synthesis of inositol-1,4,5-trisphosphate (Ins(1,4,5)P3) and calcium release predominantly from intracellular stores. The mobilized calcium interacts with one of several possible effectors, including CaMKII, Protein Kinase C or calpain to destabilize β-catenin and terminate its transcriptional stimulation of the TCF/LEF complex. Alternately, ethanol may destabilize β-catenin through its potential stimulation of GSK3b. The loss of β-catenin’s transcriptional activity promotes apoptosis whereas its maintenance promotes the survival of neural crest and neuronal precursors. “?” indicates that the contribution of this signal to ethanol-mediated cell death is unknown at this time.
Paper: The Calcium-Mediated Repression of β-Catenin and Its Transcriptional Signaling Mediates Neural Crest Cell Death in an Avian Model of Fetal Alcohol Syndrome. George R. Flentke, et al. Birth Defects Res A Clin Mol Teratol. ;91(7):591-602. PMC4827605, Figure 9
Pathway figure: Ethanol signaling pathway that initiates neural crest apoptosis
